Left side:
- a ganglioside GT1a [α-Neu5Ac-(2→8)-α-Neu5Ac-(2→3)-β-D-Gal-(1→3)-β-D-GalNAc-(1→4)-[α-Neu5Ac-(2→3)]-β-D-Gal-(1→4)-β-D-Glc-(1↔1')-Cer(3−)]: CHEBI:90501; formula C63H98N5O47R2, charge -3; SMILES *C(=O)N[C@@H](CO[C@@H]1O[C@H](CO)[C@@H](O[C@@H]2O[C@H](CO)[C@H](O[C@@H]3O[C@H](CO)[C@H](O)[C@H](O[C@@H]4O[C@H](CO)[C@H](O)[C@H](O[C@]5(C(=O)[O-])C[C@H](O)[C@@H](NC(C)=O)[C@H]([C@H](O)[C@@H](CO)O[C@]6(C(=O)[O-])C[C@H](O)[C@@H](NC(C)=O)[C@H]([C@H](O)[C@H](O)CO)O6)O5)[C@H]4O)[C@H]3NC(C)=O)[C@H](O[C@]3(C(=O)[O-])C[C@H](O)[C@@H](NC(C)=O)[C@H]([C@H](O)[C@H](O)CO)O3)[C@H]2O)[C@H](O)[C@H]1O)[C@@H](*)O
- CMP-N-acetyl-beta-neuraminate [CMP-N-acetyl-β-neuraminate(2−)]: CHEBI:57812; formula C20H29N4O16P, charge -2; SMILES CC(=O)N[C@H]1[C@H]([C@H](O)[C@H](O)CO)O[C@](OP(=O)([O-])OC[C@H]2O[C@@H](n3ccc(N)nc3=O)[C@H](O)[C@@H]2O)(C(=O)[O-])C[C@@H]1O
Right side:
- a ganglioside GQ1b [α-Neu5Ac-(2→8)-α-Neu5Ac-(2→3)-β-Gal-(1→3)-β-GalNAc-(1→4)-[α-Neu5Ac-(2→8)-α-Neu5Ac-(2→3)]-β-Gal-(1→4)-β-Glc-(1↔1')-Cer(4−)]: CHEBI:90862; formula C74H114N6O55R2, charge -4; SMILES [1*][C@@H](O)[C@H](CO[C@@H]1O[C@H](CO)[C@@H](O[C@@H]2O[C@H](CO)[C@H](O[C@@H]3O[C@H](CO)[C@H](O)[C@H](O[C@@H]4O[C@H](CO)[C@H](O)[C@H](O[C@]5(C(=O)[O-])C[C@H](O)[C@@H](NC(C)=O)[C@H]([C@H](O)[C@@H](CO)O[C@]6(C(=O)[O-])C[C@H](O)[C@@H](NC(C)=O)[C@H]([C@H](O)[C@H](O)CO)O6)O5)[C@H]4O)[C@H]3NC(C)=O)[C@H](O[C@]3(C(=O)[O-])C[C@H](O)[C@@H](NC(C)=O)[C@H]([C@H](O)[C@@H](CO)O[C@]4(C(=O)[O-])C[C@H](O)[C@@H](NC(C)=O)[C@H]([C@H](O)[C@H](O)CO)O4)O3)[C@H]2O)[C@H](O)[C@H]1O)NC([2*])=O
- CMP [cytidine 5'-monophosphate(2−)]: CHEBI:60377; formula C9H12N3O8P, charge -2; SMILES Nc1ccn([C@@H]2O[C@H](COP(=O)([O-])[O-])[C@@H](O)[C@H]2O)c(=O)n1
- H(+) [hydron]: CHEBI:15378; formula H, charge 1; SMILES [H+]
Reaction SMILES (left to right): *C(=O)N[C@@H](CO[C@@H]1O[C@H](CO)[C@@H](O[C@@H]2O[C@H](CO)[C@H](O[C@@H]3O[C@H](CO)[C@H](O)[C@H](O[C@@H]4O[C@H](CO)[C@H](O)[C@H](O[C@]5(C(=O)[O-])C[C@H](O)[C@@H](NC(C)=O)[C@]([H])([C@H](O)[C@@H](CO)O[C@]6(C(=O)[O-])C[C@H](O)[C@@H](NC(C)=O)[C@]([H])([C@H](O)[C@H](O)CO)O6)O5)[C@H]4O)[C@H]3NC(C)=O)[C@H](O[C@]3(C(=O)[O-])C[C@H](O)[C@@H](NC(C)=O)[C@H]([C@H](O)[C@H](O)CO)O3)[C@H]2O)[C@H](O)[C@H]1O)[C@@H](*)O.[H][C@@]1([C@H](O)[C@H](O)CO)O[C@](OP(=O)([O-])OC[C@H]2O[C@@H](N3C=CC(N)=NC3=O)[C@H](O)[C@@H]2O)(C(=O)[O-])C[C@H](O)[C@H]1NC(C)=O>>[1*][C@@H](O)[C@H](CO[C@@H]1O[C@H](CO)[C@@H](O[C@@H]2O[C@H](CO)[C@H](O[C@@H]3O[C@H](CO)[C@H](O)[C@H](O[C@@H]4O[C@H](CO)[C@H](O)[C@H](O[C@]5(C(=O)[O-])C[C@H](O)[C@@H](NC(C)=O)[C@]([H])([C@H](O)[C@@H](CO)O[C@]6(C(=O)[O-])C[C@H](O)[C@@H](NC(C)=O)[C@]([H])([C@H](O)[C@H](O)CO)O6)O5)[C@H]4O)[C@H]3NC(C)=O)[C@H](O[C@]3(C(=O)[O-])C[C@H](O)[C@@H](NC(C)=O)[C@]([H])([C@H](O)[C@@H](CO)O[C@]4(C(=O)[O-])C[C@H](O)[C@@H](NC(C)=O)[C@]([H])([C@H](O)[C@H](O)CO)O4)O3)[C@H]2O)[C@H](O)[C@H]1O)NC([2*])=O.NC1=NC(=O)N([C@@H]2O[C@H](COP(=O)([O-])[O-])[C@@H](O)[C@H]2O)C=C1.[H+]
Status: preliminary, chemically balanced.

These participants make up RHEA:79795: a ganglioside GT1a + CMP-N-acetyl-beta-neuraminate = a ganglioside GQ1b + CMP + H(+)
Comment: Both compounds have been experimentally shown but not their conversion. Based on the alpha-N-acetylneuraminate alpha-2,8-sialyltransferase catalytic activity of enzymes such as ST8SIA1 (Q92185) we infer this reaction takes place
General form of 1 reaction(s):
- a ganglioside GT1a (d18:1(4E)) + CMP-N-acetyl-beta-neuraminate = a ganglioside GQ1b (d18:1(4E)) + CMP + H(+) (RHEA:79799)
